Data on one enzyme class from the literature (BRENDA) (part 6 of 6)
Reaction: cleaves type-1 transmembrane domains using a catalytic dyad composed of serine and histidine that are contributed by different transmembrane domains

Enzyme: EC 3.4.21.105: rhomboid protease.
Names used:
- RHBDL2 (belongs to the RHO subfamily of rhomboids); Mus musculus, Homo sapiens, Danio rerio [Hill 2010]
- RHBDL4; Homo sapiens [Fleig 2012, Recinto 2018]
- RHDBL-2; Homo sapiens [Urban 2003]
- Rho; Eimeria tenella [Wang 2009]
- RHO-1 (belongs to the RHO subfamily of rhomboids); Drosophila melanogaster [Hill 2010]
- rho-4; Drosophila melanogaster [Baker 2015]
- Rho-7; Drosophila melanogaster [Hill 2010]
- RhoII; Haloferax volcanii [Parente 2014]
- Rhomboid; Drosophila melanogaster, Pseudomonas aeruginosa, Eimeria tenella, Haemophilus influenzae [Tsruya 2007, Sherratt 2009, Birkholz 2009, Ha 2009, Wang 2009, Brooks 2011]
- Rhomboid 4; Toxoplasma gondii [Buguliskis 2010]
- rhomboid intramembrane protease; Drosophila melanogaster, Mus musculus, Homo sapiens, Saccharomyces cerevisiae, Plasmodium falciparum, Toxoplasma gondii, Escherichia coli, Providencia stuartii, Pseudomonas aeruginosa, Bacillus subtilis [Lemberg 2007a, Del Rio 2007, Baker 2007]
- rhomboid Pcp1/Rbd1; Saccharomyces cerevisiae [Ha 2009]
- rhomboid peptidase Pcp1; Saccharomyces cerevisiae [Michaelis 2005]
- rhomboid protease; Entamoeba histolytica, Escherichia coli, Toxoplasma gondii, Plasmodium berghei, Homo sapiens [Baxt 2008, Bondar 2009, Sheiner 2008, Srinivasan 2009, Vinothkumar 2010, Adrain 2011, Xue 2012]
- Rhomboid protease AarA; Providencia stuartii [Strisovsky 2009]
- Rhomboid protease glpG; Escherichia coli K-12 [Strisovsky 2009]
- Rhomboid protease gluP; Bacillus subtilis [Strisovsky 2009]
- rhomboid protease Pcp1; Saccharomyces cerevisiae [Esser 2002]
- rhomboid protease PSARL; Homo sapiens, Psammomys obesus [Walder 2005]
- Rhomboid protein; Drosophila melanogaster [Urban 2006]
- rhomboid protein 1; Toxoplasma gondii [Brossier 2008]
- rhomboid protein 4; Plasmodium falciparum [Baker 2006]
- rhomboid pseudoprotease; Homo sapiens [Greenblatt 2011]
- rhomboid serine protease; Escherichia coli [Ben-Shem 2007]
- rhomboid-1; Drosophila sp. (in: flies), Drosophila melanogaster, Plasmodium falciparum [Urban 2001, Urban 2002b, Lemberg 2005, Urban 2003, Tsruya 2007, Urban 2006, Lemberg 2007a, Lemberg 2007b, Singh 2007]
- rhomboid-1 protease; Plasmodium falciparum [Singh 2007]
- rhomboid-2; Drosophila sp. (in: flies), Drosophila melanogaster [Urban 2002b, Urban 2006]
- rhomboid-3; Drosophila sp. (in: flies), Drosophila melanogaster [Urban 2002b, Urban 2006, Yu 2010]
- rhomboid-4; Drosophila sp. (in: flies), Drosophila melanogaster [Urban 2002b, Baker 2015]
- rhomboid-like protein; Bacillus subtilis, Escherichia coli, Homo sapiens, Saccharomyces cerevisiae, Arabidopsis thaliana, Providencia stuartii, Toxoplasma gondii [Urban 2006]
- rhomboid-like protein 10; Arabidopsis thaliana [Thompson 2012]
- rhomboid-related protein 4; Homo sapiens [Fleig 2012]
- rhomboid-type protease Pcp1; Saccharomyces cerevisiae [Herlan 2003]
- ROM1; Toxoplasma gondii, Plasmodium falciparum [Brossier 2008, Lemberg 2007a, Baker 2006, Singh 2007]
- ROM4; Plasmodium falciparum, Plasmodium berghei [Lemberg 2007a, Baker 2006, Ejigiri 2012]
- ROM5; Toxoplasma gondii [Lemberg 2007a]
- Spitz protease; Drosophila melanogaster [Urban 2006]
- TgROM1; Toxoplasma gondii [Brossier 2005, Sheiner 2008]
- TgROM2; Toxoplasma gondii [Brossier 2005, Sheiner 2008]
- TgROM3; Toxoplasma gondii [Brossier 2005]
- TgROM4; Toxoplasma gondii [Brossier 2005, Sheiner 2008, Buguliskis 2010]
- TgROM5; Toxoplasma gondii [Brossier 2005, Sheiner 2008, Ha 2009]
- Ygr101w; Saccharomyces cerevisiae [Urban 2006]
- Yqgp; Bacillus subtilis, Bacillus spizizenii [Urban 2002a, Lemberg 2005, Urban 2005, Lemberg 2007a, Sampathkumar 2012, Yang 2018]

References:
[Urban 2001] Urban, S.; Lee, J.R.; Freeman, M. Drosophila rhomboid-1 defines a family of putative intramembrane serine proteases (2001), Cell, 107, 173-182.
[Urban 2002a] Urban, S.; Schlieper, D.; Freeman, M. Conservation of intramembrane proteolytic activity and substrate specificity in prokaryotic and eukaryotic rhomboids (2002), Curr. Biol., 12, 1507-1512.
[Walder 2005] Walder, K.; Kerr-Bayles, L.; Civitarese, A.; Jowett, J.; Curran, J.; Elliott, K.; Trevaskis, J.; Bishara, N.; Zimmet, P.; Mandarino, L.; Ravussin, E.; Blangero, J.; Kissebah, A.; Collier, G.R. The mitochondrial rhomboid protease PSARL is a new candidate gene for type 2 diabetes (2005), Diabetologia, 48, 459-468.
[Urban 2002b] Urban, S.; Lee Jeffrey, R.; Freeman, M. A family of Rhomboid intramembrane proteases activates all Drosophila membrane-tethered EGF ligands (2002), EMBO J., 21, 4277-4286.
[Lemberg 2005] Lemberg, M.K.; Menendez, J.; Misik, A.; Garcia, M.; Koth, C.M.; Freeman, M. Mechanism of intramembrane proteolysis investigated with purified rhomboid proteases (2005), EMBO J., 24, 464-472.
[Herlan 2003] Herlan, M.; Vogel, F.; Bornhovd, C.; Neupert, W.; Reichert, A.S. Processing of Mgm1 by the rhomboid-type protease Pcp1 is required for maintenance of mitochondrial morphology and of mitochondrial DNA (2003), J. Biol. Chem., 278, 27781-27788.
[Esser 2002] Esser, K.; Tursun, B.; Ingenhoven, M.; Michaelis, G.; Pratje, E. A novel two-step mechanism for removal of a mitochondrial signal sequence involves the mAAA complex and the putative rhomboid protease Pcp1 (2002), J. Mol. Biol., 323, 835-843.
[Urban 2003] Urban, S.; Freeman, M. Substrate specificity of rhomboid intramembrane proteases is governed by helix-breaking residues in the substrate transmembrane domain (2003), Mol. Cell, 11, 1425-1434.
[Urban 2005] Urban, S.; Wolfe, M.S. Reconstitution of intramembrane proteolysis in vitro reveals that pure rhomboid is sufficient for catalysis and specificity (2005), Proc. Natl. Acad. Sci. USA, 102, 1883-1888.
[Brossier 2005] Brossier, F.; Jewett Travis, J.; Sibley, L.D.; Urban, S. A spatially localized rhomboid protease cleaves cell surface adhesins essential for invasion by Toxoplasma (2005), Proc. Natl. Acad. Sci. USA, 102, 4146-4151.
[Michaelis 2005] Michaelis, G.; Esser, K.; Tursun, B.; Stohn, J.P.; Hanson, S.; Pratje, E. Mitochondrial signal peptidases of yeast: the rhomboid peptidase Pcp1 and its substrate cytochrome c peroxidase (2005), Gene, 354, 58-63.
[Tsruya 2007] Tsruya, R.; Wojtalla, A.; Carmon, S.; Yogev, S.; Reich, A.; Bibi, E.; Merdes, G.; Schejter, E.; Shilo, B.Z. Rhomboid cleaves Star to regulate the levels of secreted Spitz (2007), EMBO J., 26, 1211-1220.
[Brossier 2008] Brossier, F.; Starnes, G.L.; Beatty, W.L.; Sibley, L.D. Microneme rhomboid protease TgROM1 is required for efficient intracellular growth of Toxoplasma gondii (2008), Eukaryot. Cell, 7, 664-674.
[Urban 2006] Urban, S. Rhomboid proteins: conserved membrane proteases with divergent biological functions (2006), Genes Dev., 20, 3054-3068.
[Lemberg 2007a] Lemberg, M.K.; Freeman, M. Functional and evolutionary implications of enhanced genomic analysis of rhomboid intramembrane proteases (2007), Genome Res., 17, 1634-1646.
[Del Rio 2007] Del Rio, A.; Dutta, K.; Chavez, J.; Ubarretxena-Belandia, I.; Ghose, R. Solution structure and dynamics of the N-terminal cytosolic domain of rhomboid intramembrane protease from Pseudomonas aeruginosa: insights into a functional role in intramembrane proteolysis (2007), J. Mol. Biol., 365, 109-122.
[Lemberg 2007b] Lemberg, M.K.; Freeman, M. Cutting proteins within lipid bilayers: rhomboid structure and mechanism (2007), Mol. Cell, 28, 930-940.
[Baker 2006] Baker, R.P.; Wijetilaka, R.; Urban, S. Two Plasmodium rhomboid proteases preferentially cleave different adhesins implicated in all invasive stages of malaria (2006), PLoS Pathog., 2, 922-932.
[Singh 2007] Singh, S.; Plassmeyer, M.; Gaur, D.; Miller, L.H. Mononeme: a new secretory organelle in Plasmodium falciparum merozoites identified by localization of rhomboid-1 protease (2007), Proc. Natl. Acad. Sci. USA, 104, 20043-20048.
[Ben-Shem 2007] Ben-Shem, A.; Fass, D.; Bibi, E. Structural basis for intramembrane proteolysis by rhomboid serine proteases (2007), Proc. Natl. Acad. Sci. USA, 104, 462-466.
[Baker 2007] Baker, R.P.; Young, K.; Feng, L.; Shi, Y.; Urban, S. Enzymatic analysis of a rhomboid intramembrane protease implicates transmembrane helix 5 as the lateral substrate gate (2007), Proc. Natl. Acad. Sci. USA, 104, 8257-8262.
[Baxt 2008] Baxt, L.A.; Baker, R.P.; Singh, U.; Urban, S. An Entamoeba histolytica rhomboid protease with atypical specificity cleaves a surface lectin involved in phagocytosis and immune evasion (2008), Genes Dev., 22, 1636-1646.
[Bondar 2009] Bondar, A.N.; del Val, C.; White, S.H. Rhomboid protease dynamics and lipid interactions (2009), Structure, 17, 395-405.
[Sheiner 2008] Sheiner, L.; Dowse, T.J.; Soldati-Favre, D. Identification of trafficking determinants for polytopic rhomboid proteases in Toxoplasma gondii (2008), Traffic, 9, 665-677.
[Sherratt 2009] Sherratt, A.R.; Braganza, M.V.; Nguyen, E.; Ducat, T.; Goto, N.K. Insights into the effect of detergents on the full-length rhomboid protease from Pseudomonas aeruginosa and its cytosolic domain (2009), Biochim. Biophys. Acta, 1788, 2444-2453.
[Birkholz 2009] Birkholz, D.A.; Chou, W.H.; Phistry, M.M.; Britt, S.G. rhomboid mediates specification of blue- and green-sensitive R8 photoreceptor cells in Drosophila (2009), J. Neurosci., 29, 2666-2675.
[Strisovsky 2009] Strisovsky, K.; Sharpe, H.J.; Freeman, M. Sequence-specific intramembrane proteolysis: identification of a recognition motif in rhomboid substrates (2009), Mol. Cell, 36, 1048-1059.
[Yu 2010] Yu, L.; Lee, T.; Lin, N.; Wolf, M.J. Affecting Rhomboid-3 function causes a dilated heart in adult Drosophila (2010), PLoS Genet., 6, e1000969.
[Srinivasan 2009] Srinivasan, P.; Coppens, I.; Jacobs-Lorena, M. Distinct roles of Plasmodium Rhomboid 1 in parasite development and malaria pathogenesis (2009), PLoS Pathog., 5, e1000262.
[Buguliskis 2010] Buguliskis, J.S.; Brossier, F.; Shuman, J.; Sibley, L.D. Rhomboid 4 (ROM4) affects the processing of surface adhesins and facilitates host cell invasion by Toxoplasma gondii (2010), PLoS Pathog., 6, e1000858.
[Ha 2009] Ha, Y. Structure and mechanism of intramembrane protease (2009), Semin. Cell Dev. Biol., 20, 240-250.
[Hill 2010] Hill, R.B.; Pellegrini, L. The PARL family of mitochondrial rhomboid proteases (2010), Semin. Cell Dev. Biol., 21, 582-592.
[Wang 2009] Wang, Q.; Li, J.; Zhang, X.; Liu, Q.; Liu, C.; Ma, G.; Cao, L.; Gong, P.; Cai, Y.; Zhang, G. Protective immunity of recombinant Mycobacterium bovis BCG expressing rhomboid gene against Eimeria tenella challenge (2009), Vet. Parasitol., 160, 198-203.
[Vinothkumar 2010] Vinothkumar, K.R.; Strisovsky, K.; Andreeva, A.; Christova, Y.; Verhelst, S.; Freeman, M. The structural basis for catalysis and substrate specificity of a rhomboid protease (2010), EMBO J., 29, 3797-3809.
[Adrain 2011] Adrain, C.; Strisovsky, K.; Zettl, M.; Hu, L.; Lemberg, M.K.; Freeman, M. Mammalian EGF receptor activation by the rhomboid protease RHBDL2 (2011), EMBO Rep., 12, 421-427.
[Xue 2012] Xue, Y.; Ha, Y. The catalytic mechanism of rhomboid protease GlpG probed by 3,4-dichloroisocoumarin and diisopropyl fluorophosphonate (2012), J. Biol. Chem., 287, 3099-3107.
[Brooks 2011] Brooks, C.L.; Lazareno-Saez, C.; Lamoureux, J.S.; Mak, M.W.; Lemieux, M.J. Insights into substrate gating in H. influenzae rhomboid (2011), J. Mol. Biol., 407, 687-697.
[Greenblatt 2011] Greenblatt, E.J.; Olzmann, J.A.; Kopito, R.R. Derlin-1 is a rhomboid pseudoprotease required for the dislocation of mutant alpha-1 antitrypsin from the endoplasmic reticulum (2011), Nat. Struct. Mol. Biol., 18, 1147-1152.
[Sampathkumar 2012] Sampathkumar, P.; Mak, M.W.; Fischer-Witholt, S.J.; Guigard, E.; Kay, C.M.; Lemieux, M.J. Oligomeric state study of prokaryotic rhomboid proteases (2012), Biochim. Biophys. Acta, 1818, 3090-3097.
[Parente 2014] Parente, J.; Casabuono, A.; Ferrari, M.C.; Paggi, R.A.; De Castro, R.E.; Couto, A.S.; Gimenez, M.I. A rhomboid protease gene deletion affects a novel oligosaccharide N-linked to the S-layer glycoprotein of Haloferax volcanii (2014), J. Biol. Chem., 289, 11304-11317.
[Thompson 2012] Thompson, E.P.; Smith, S.G.; Glover, B.J. An Arabidopsis rhomboid protease has roles in the chloroplast and in flower development (2012), J. Exp. Bot., 63, 3559-3570.
[Fleig 2012] Fleig, L.; Bergbold, N.; Sahasrabudhe, P.; Geiger, B.; Kaltak, L.; Lemberg, M.K. Ubiquitin-dependent intramembrane rhomboid protease promotes ERAD of membrane proteins (2012), Mol. Cell, 47, 558-569.
[Ejigiri 2012] Ejigiri, I.; Ragheb, D.R.; Pino, P.; Coppi, A.; Bennett, B.L.; Soldati-Favre, D.; Sinnis, P. Shedding of TRAP by a rhomboid protease from the malaria sporozoite surface is essential for gliding motility and sporozoite infectivity (2012), PLoS Pathog., 8, e1002725.
[Recinto 2018] Recinto, S.J.; Paschkowsky, S.; Munter, L.M. An alternative processing pathway of APP reveals two distinct cleavage modes for rhomboid protease RHBDL4 (2018), Biol. Chem., 399, 1399-1408 .
[Yang 2018] Yang, J.; Barniol-Xicota, M.; Nguyen, M.T.N.; Ticha, A.; Strisovsky, K.; Verhelst, S.H.L. Benzoxazin-4-ones as novel, easily accessible inhibitors for rhomboid proteases (2018), Bioorg. Med. Chem. Lett., 28, 1423-1427 .
[Baker 2015] Baker, R.P.; Urban, S. Cytosolic extensions directly regulate a rhomboid protease by modulating substrate gating (2015), Nature, 523, 101-105 .